ASK10 (SGD:S000003329)
GO-CAM causal activity model. Organism: Saccharomyces cerevisiae S288C.

Annotated activities:
- ASK10 has channel regulator activity; input FPS1 [mutant phenotype: PMID 24298058]
- ASK10 acts in protein catabolic process [mutant phenotype: PMID 14555478]
- ASK10 acts in cellular response to oxidative stress [mutant phenotype: PMID 14555478]
- ASK10 acts in positive regulation of glycerol transport [mutant phenotype: PMID 19956799]
Other statements:
- ASK10 (located in cytoplasm) [direct assay: PMID 19956799]